Organism: Mesomycoplasma hyorhinis (Mycoplasma hyorhinis)

Member: Triosephosphate isomerase, gene tpiA, UniProt P50919, EC 5.3.1.1
  D-glyceraldehyde 3-phosphate = dihydroxyacetone phosphate [RHEA:18585]
  Location: Cytoplasm
  Evidence for the pathway: by sequence model

Pathway: gluconeogenesis (carbohydrate biosynthesis) in Mesomycoplasma hyorhinis (Mycoplasma hyorhinis).
